superpathway of polyamine biosynthesis

Organisms with evidence: Arabidopsis thaliana
Source: PlantCyc 17.0

Identifier: PWYQT-94
Pathway class: Amide, Amidine, Amine, and Polyamine Biosynthesis
Sub-pathways: spermine biosynthesis; spermidine biosynthesis I
Linked pathways: L-arginine -> urea cycle -> L-arginine biosynthesis II (acetyl cycle)
References: PMID 11537482, 11576438, 15733873

Summary:
General Information: The polyamines (the most common of which are putrescine, spermidine and spermine) are a group of positively charged organic polycations that are involved in many biological processes, including binding to nucleic acids, stabilizing membranes, and stimulating several enzymes. In plants, polyamines have been involved in senescence and morphogenesis [PMID 11537482]. Their specific molecular functions in vivo are however not yet fully understood. putrescine and spermidine are found in all life forms, and spermine is found mostly in eukaryotes. putrescine is formed from L-arginine by arginine decarboxylase (ADC) (this pathway or, putatively, via putrescine biosynthesis I). [Note: putrescine can also be formed directly from L-ornithine by ornithine decarboxylase (ODC; EC 4.1.1.7). However, it has been shown in the literature that Arabidopsis thaliana most likely lacks enzymes catalyzing reaction EC 4.1.1.17 [PMID 11576438] (but is present in other plant species).] There are two flavors of the ADC pathway. In both cases L-arginine is first converted to agmatine by a biosynthetic arginine decarboxylase. However, in enterobacteria and mycobacteria agmatine is converted directly to putrescine by the enzyme agmatinase (this pathway), while in higher plants, Pseudomonas spp., Aeromonas spp., and lactic bacteria, agmatine is first hydrolyzed by agmatine deiminase into N-carbamoylputrescine and ammonia, and putrescine is formed by removal of the ureido group from N-carbamoylputrescine by the enzyme N-carbamoylputrescine amidohydrolase (this pathway). spermidine and spermine are formed by the addition of a propylamine moiety to putrescine and spermidine, catalyzed by aminopropyltransferases termed spermidine and spermine synthase, respectively. The propylamine group is transferred from S-adenosyl 3-(methylthio)propylamine, which is produced by the action of the pyruvoyl-containing enzyme adenosylmethionine decarboxylase. The other product of the aminopropyltransferase reaction is S-methyl-5'-thioadenosine (MTA), which is recycled back to L-methionine. Although, in Arabidopsis, several enzyme have been predicted to have agmanitase activity, allowing the direct conversion of agmatine into putrescine, their activity remains to be confirmed.

Reaction steps:
1. H2O + agmatine => ammonium + N-carbamoylputrescine (EC 3.5.3.12; AGMATINE-DEIMINASE-RXN)
   enzyme: agmatine iminohydrolase [Arabidopsis thaliana], gene not recorded; evidence: PMID 12782327. Note: The Arabidopsis gene encoding agmatine iminohydrolase was expressed in E. coli. The protein was expressed as a C-terminal His6 tag fusion protein and purified by Ni2+-chelate affinity chromatography to apparent homogeneity. The purified recombinant protein was shown to convert agmatine to N-carbamoylputrescine and ammonia.
2. 2 H+ + N-carbamoylputrescine + H2O => putrescine + CO2 + ammonium (EC 3.5.1.53; N-CARBAMOYLPUTRESCINE-AMIDASE-RXN)
   enzyme: N-carbamolyputrescine amidohydrolase [Arabidopsis thaliana], gene not recorded; evidence: PMID 12435743
[spermidine biosynthesis I]
3. S-adenosyl-L-methionine + H+ => S-adenosyl 3-(methylsulfanyl)propylamine + CO2 (EC 4.1.1.50; SAMDECARB-RXN)
   enzyme: adenosylmethionine decarboxylase [Arabidopsis thaliana], gene not recorded; evidence: PMID 10578049. Note: The Arabidopsis SAMDC gene was expressed in an E. coli heterologous expression system. The purified enzyme was shown to catalyze the conversion of S-adenosyl-L-methionine into S-adenosyl 3-(methylsulfanyl)propylamine. In addition, the enzyme was also shown to catalyze the decarboxylation of L-lysine. The catalytic complex is a α2β2 heterotetramer. Both subunits are encoded by the same gene, which is first translated into a preprotein that is differentially cleaved into subunits α and β. Several mutants were analyzed: the K81A and C83A mutants showed higher specific activities towards lysine, 6- and 2-fold higher than wild type AdoMetDC, respectively. In the case of the K81A mutant, the enzymatic activities towards ornithine and arginine were also increased 2- and 4-fold, respectively. However, the C50A and C230A mutants showed enzymatic activities similar to wild type. The mutation in K81A affected primarily the substrate binding without a significant effect on the catalytic activity.
4. putrescine + S-adenosyl 3-(methylsulfanyl)propylamine <=> H+ + spermidine + S-methyl-5'-thioadenosine (EC 2.5.1.16; SPERMIDINESYN-RXN)
   enzyme: spermidine synthase [Arabidopsis thaliana], encoded by SPDS2 (AT1G70310); evidence: PMID 12220656. Note: The Arabidopsis SPDS2 gene was expressed in two heterologous expression systems: yeast and E. coli. The enzyme was shown to be able to catalyze the formation of spermidine but not spermine.
   enzyme: spermidine synthase [Arabidopsis thaliana], encoded by SPDS1 (AT1G23820); evidence: PMID 12220656. Note: The Arabidopsis SPDS1 gene was expressed in two heterologous expression systems: yeast and E. coli. The enzyme was shown to be able to catalyze the formation of spermidine but not spermine.
   enzyme: spermidine synthase [Arabidopsis thaliana], encoded by SPDS3 (AT5G53120); evidence: PMID 12220656, 11731804. Note: The Arabidopsis SPDS3 gene was expressed in two heterologous expression systems: yeast and E. coli. The enzyme was shown to have potentially both spermidine and spermine synthase activities, however, the authors have not discarded the possibility that the enzyme might have an altogether different activity in vivo as a Phe residue that is invariant in all known spermidine synthases and likely contributes to the formation of a putrescine-binding cavity is substituted by Val236 in SPDS3.
[spermine biosynthesis]
5. spermidine + S-adenosyl 3-(methylsulfanyl)propylamine => H+ + spermine + S-methyl-5'-thioadenosine (EC 2.5.1.22; SPERMINE-SYNTHASE-RXN)
   enzyme: spermine synthase [Arabidopsis thaliana], encoded by ACL5 (AT5G19530); evidence: PMID 10944107. Note: The Arabidopsis ACL5 gene was expressed in an E. coli heterologous expression system. The enzyme was shown to be able to catalyze the conversion of radiolabeled spermidine into spermine.
   enzyme: spermine synthase [Arabidopsis thaliana], encoded by SPDS3 (AT5G53120); evidence: PMID 12220656, 11731804. Note: The Arabidopsis SPDS3 gene was expressed in two heterologous expression systems: yeast and E. coli. The enzyme was shown to have potentially both spermidine and spermine synthase activities, however, the authors have not discarded the possibility that the enzyme might have an altogether different activity in vivo as a Phe residue that is invariant in all known spermidine synthases and likely contributes to the formation of a putrescine-binding cavity is substituted by Val236 in SPDS3.
   follows step 3

Genes (4): SPDS2, SPDS1, SPDS3, ACL5
